A drug group

## Class
- Cardiovascular agent
- DG01456  Adrenergic receptor agonist
- DG01455  beta-Adrenergic receptor agonist
- DG01452  beta2-Adrenergic receptor agonist

The drug group described above: Tulobuterol
KEGG drug group DG01050

## Members
- D02151  Tulobuterol (JP19/INN)  <JP>
- D01362  Tulobuterol hydrochloride (JP19)  <JP>

## Comment
- ATC code: R03AC11 R03CC11
